Organism: Homo sapiens
EC: 2.3.1.225

Reactions:
Palmityl-CoA +protein-cysteine = S-palmitoyl protein+ Coenzyme A + protein-cysteine = S-palmitoyl protein (experimental data)

Associated metabolites:
Palmityl-CoA; Coenzyme A

Gene Ontology:
Cellular component: integral to membrane
Molecular function: metal ion binding; zinc ion binding; transferase activity, transferring acyl groups

Protein: Probable palmitoyltransferase ZDHHC12 (gene ZDHHC12, UniProt Q96GR4, HMDBP12012, locus 9q34.11); also called Zinc finger DHHC domain-containing protein 12, Zinc finger protein 400, DHHC-12